SmoR regulon
Mesorhizobium loti MAFF303099, RegPrecise 3

Biological process: Sorbitol utilization; Mannitol utilization
Effector: Mannitol; Sorbitol
Regulator family: LacI
Regulator locus tag: mlr7217
Regulog: SmoR - Rhizobiales
Regulator type: Transcription factor
Size: 3 genes in 2 operons
Method: comparative genomics reconstruction; positions are relative to the first gene's start codon

Regulated operons:
Operon smoR
  Site: AATTTGACGCGCGCAACTCT at -157 (score 5)
  smoR (mlr7217): Transcriptional regulator for sorbitol and mannitol utilization, LacI family
Operon fruK-agaZ
  Site: AGAGTTGCGCGCGTCAAATT at -123 (score 5)
  fruK (mll7216): Fructokinase (EC 2.7.1.4)
  agaZ (mll7215): Tagatose 6-phosphate kinase
